MNXR194122: reaction in the MetaNetX namespace

Reaction: L-lysyl-[protein] (MNXM1091310) + NADH (MNXM10) + (8S)-8-amino-7-oxononanoate (MNXM726864) = N(6)-[(2S,3R)-2-amino-8-carboxyoctan-3-yl]-L-lysyl-[protein] (MNXM1134990) + NAD(+) (MNXM8) + H2O (WATER)
Not balanced or not checked.
Compounds:
- L-lysyl-[protein] (MNXM1091310; rheaG:9752)
- NADH (MNXM10; chebi:57945), C21H27N7O14P2, charge -2, SMILES NC(=O)C1=CN([C@@H]2O[C@H](COP(=O)([O-])OP(=O)([O-])OC[C@H]3O[C@@H](N4C=NC5=C4N=CN=C5N)[C@H](O)[C@@H]3O)[C@@H](O)[C@H]2O)C=CC1
- (8S)-8-amino-7-oxononanoate (MNXM726864; chebi:149468), C9H17NO3, charge 0, SMILES C[C@H]([NH3+])C(=O)CCCCCC(=O)[O-]
- N(6)-[(2S,3R)-2-amino-8-carboxyoctan-3-yl]-L-lysyl-[protein] (MNXM1134990; rheaG:16405)
- NAD(+) (MNXM8; chebi:57540), C21H26N7O14P2, charge -1, SMILES NC(=O)C1=CC=C[N+]([C@@H]2O[C@H](COP(=O)([O-])OP(=O)([O-])OC[C@H]3O[C@@H](N4C=NC5=C4N=CN=C5N)[C@H](O)[C@@H]3O)[C@@H](O)[C@H]2O)=C1
- H2O (WATER; mnx:WATER), H2O, charge 0, SMILES [H]O[H]

The same reaction in each source database:
- Rhea 63672: (8S)-8-amino-7-oxononanoate + L-lysyl-[protein] + NADH + H(+) = N(6)-[(2S,3R)-2-amino-8-carboxyoctan-3-yl]-L-lysyl-[protein] + NAD(+) + H2O
